Organism: Arabidopsis thaliana
Source: UbiBrowser, known E3 ligase substrates

Substrates (1):
- ABI5 (Basic-leucine zipper (bZIP) transcription factor family protein): PMID 22199232

E3 family: Other
E3 ubiquitin ligase: THO6 (DWD (DDB1-binding WD40 protein) hypersensitive to ABA 1)
